Dystrophin-glycoprotein complex DGC, skeletal muscle
Oryctolagus cuniculus, CORUM

Since Sgcd from rabbit was not available in the UniProt database at the time of annotation, the orthologous protein from mouse was used.

Functions: striated muscle contraction; skeletal muscle tissue development; striated muscle tissue development; plasma membrane
Disease: DMD, DAG1, SGCB, SGCG and SGCD are involved in muscular dystrophy (Duchenne muscular dystrophy DMD, the milder Becker muscular dystrophy BMD) and cardiomyopathy (PMID:15117830).
Cell line: striated muscle
Purification: cosedimentation through density gradients
Reference: PMID 10189375

Subunits (7):
- DAG1 (dystroglycan 1): Dystroglycan
- DMD (dystrophin): Dystrophin
- SGCA (sarcoglycan alpha): Alpha-sarcoglycan
- SGCB (sarcoglycan beta): Beta-sarcoglycan
- SGCD (sarcoglycan delta): Sarcoglycan delta
- SGCG (sarcoglycan gamma): Gamma-sarcoglycan
- SSPN (sarcospan): Sarcospan
